TIMM13: pathway-derived functional interactions
Reactome functional interaction network. Organism: Homo sapiens.

TIMM13 is functionally linked, without direction, to [same complex] TIMM8A, TIMM8B.